Sema7a: innate immunity interactions
Curated in InnateDB. Organism: Mus musculus.

- Complex of 3 interactors (physical association). pull down, PMID 17377534
- Egr2 interacts with Sema7a (physical association; Sema7a dna). chromatin immunoprecipitation assay, CD4-positive helper T cell, lymphoid tissue, PMID 23548837